Relations of Homo sapiens SOX9 in Comparative Toxicogenomics Database, through Pathway Commons
This database curates links between chemicals and genes. Its gene-to-gene pairs are inferred by rule, often only because both genes are linked to the same chemical, so the cited papers may not show a direct effect.

SOX9 has its expression controlled by AHR [PMID 35182551]; BMP2; BMP4 [PMID 35267148]; EGF [PMID 24758408]; EGFR; ELF3 [PMID 34250664]; EREG [PMID 34036453]; FGF10 [PMID 35267148]; FGF7 [PMID 35267148]; HMOX1 [PMID 23406266]; IL1A; IL1B [PMID 23406266, 26526931]; KEAP1; NOG [PMID 27188386]; NR2F1 [PMID 35182551]; SIRT1 [PMID 24962570]; TGFB1 [PMID 30165855]; TGFB3 [PMID 26526931].
SOX9 is affected by 17beta-estradiol [PMID 14699072, 17404688, 19167446, 19484750, 19619570, 20106945 and 5 more]; 17beta-hydroxy-5alpha-androstan-3-one [PMID 29581250]; 2,3,7,8-tetrachlorodibenzodioxine [PMID 15034205, 15056799, 19619570, 19770486, 20106945, 21570461 and 5 more]; 3-Nitrobenzanthrone [PMID 34036453]; 5-aza-2'-deoxycytidine [PMID 19151715]; Arsenic [PMID 33047385]; Benzo[ghi]perylene [PMID 35182551]; Brusatol [PMID 32682831]; CGP 52608 [PMID 28238834]; CH-223191 [PMID 29704546, 35182551]; CHIR 99021 [PMID 35267148]; Copper [PMID 20971185]; Delta(9)-tetrahydrocannabinol [PMID 29691375]; Enterolactone [PMID 19167446]; FR900359 [PMID 37730182]; L-ascorbic acid [PMID 26424790, 26526931]; Lactic Acid [PMID 30851411]; Licochalcone B [PMID 33647349]; N-benzyloxycarbonyl-L-leucyl-L-leucyl-L-leucinal [PMID 27576690]; Resveratrol [PMID 19889203, 23557933, 24841706, 24962570, 26526931]; SB 203580 [PMID 24841706]; Selenium [PMID 19244175]; Silver [PMID 26014281, 27131904]; U0126 [PMID 26455392]; Vitamin E [PMID 19244175].
SOX9 is affected by acrylamide [PMID 32763439]; afimoxifene [PMID 16849584, 21233418]; aflatoxin B1 [PMID 22100608, 33354967]; all-trans-retinoic acid [PMID 16480812, 23830798, 35267148]; anthra[1,9-cd]pyrazol-6(2H)-one [PMID 24841706]; arachidonic acid [PMID 16704987]; arsenite(3-) [PMID 23974009]; atrazine [PMID 22378314]; avobenzone [PMID 31016361]; azoxystrobin [PMID 33512557]; benzo[a]pyrene [PMID 22316170, 27901495]; berberine [PMID 26478571]; bisphenol A [PMID 29718440, 30903817, 32156529, 34947998]; cadmium atom [PMID 35301059]; caffeine [PMID 35688186]; calcitriol [PMID 16002434, 21592394]; cannabidiol [PMID 27918106]; carbamazepine [PMID 37505509]; cisplatin [PMID 27392435]; copper(II) sulfate [PMID 19549813]; coumestrol [PMID 19167446]; crocidolite asbestos [PMID 25351596]; crotonaldehyde [PMID 20471460]; curcumin [PMID 19889203]; cyclosporin A [PMID 19159671, 25562108].
SOX9 is affected by dexamethasone [PMID 17502159, 17690025, 22733784, 25286332, 26424790, 26526931 and 2 more]; dicrotophos [PMID 28302478]; dimethylarsinous acid [PMID 23487506]; dioxygen [PMID 23406266]; dorsomorphin [PMID 27188386]; doxorubicin [PMID 29803840, 30031762, 32579217]; endosulfan [PMID 26615145]; enzalutamide [PMID 30940724]; erlotinib hydrochloride [PMID 26455392]; estrogen [PMID 21233418]; formaldehyde [PMID 23416264, 28937961]; geraniol [PMID 27683099]; glycerol 2-phosphate [PMID 26424790]; hydralazine [PMID 17183730]; iohexol [PMID 29705293]; iopamidol [PMID 29705293]; leflunomide [PMID 28988120]; methapyrilene [PMID 28935588]; methylarsonous acid [PMID 23487506]; methylisothiazolinone [PMID 31629900]; mifepristone [PMID 17584828]; nickel sulfate [PMID 18651567]; nicotinamide [PMID 24962570]; panobinostat [PMID 26272509, 27188386]; perfluorononanoic acid [PMID 32588087].
SOX9 is affected by perfluorooctane-1-sulfonic acid [PMID 32588087]; prednisolone [PMID 17379860]; progesterone [PMID 17404688, 21795739, 22238285]; rotenone [PMID 33512557]; silicon dioxide [PMID 22300531, 25351596, 34973136]; sodium arsenite [PMID 32682831]; sulforaphane [PMID 32682831]; sunitinib [PMID 31533062]; tamoxifen [PMID 14699072]; temozolomide [PMID 31758290]; tert-butyl hydroperoxide [PMID 15336504]; testosterone [PMID 21592394]; triacsin C [PMID 16704987]; trichostatin A [PMID 24935251, 26272509, 27188386]; triclosan [PMID 30510588]; troglitazone [PMID 19140230]; urethane [PMID 28818685]; valproic acid [PMID 17183730, 23042728, 24383497, 24935251, 25979313, 28001369 and 5 more]; vorinostat [PMID 26272509, 27188386, 34250664]; zoledronic acid [PMID 24714768].
SOX9 is in a complex with RORA; SIRT1.